Regulon: TrpR regulon
Organism: Shewanella oneidensis MR-1
Source: RegPrecise 3
Regulator type: Transcription factor
Regulation mode: repressor
Size: 3 genes in 2 operons
Method: comparative genomics reconstruction; positions are relative to the first gene's start codon
Biological process: Aromatic amino acid metabolism
Effector: Tryptophan
Regulator family: TrpR
Regulator locus tag: SO3419
Regulog: TrpR - Shewanellaceae

Regulated operons:
- aroF-tyrA. Site: TGTAATGGTGTATCATTACG at -119 (score 6.4). Genes: aroF (SO1361): 2-keto-3-deoxy-D-arabino-heptulosonate-7-phosphate synthase (EC 2.5.1.54); tyrA (SO1362): Chorismate mutase I (EC 5.4.99.5) / Cyclohexadienyl dehydrogenase (EC 1.3.1.12)(EC 1.3.1.43).
- trpR. Site: TGTAATGCTTAAACAATACT at -32 (score 5.9). Genes: trpR (SO3419): Trp operon repressor.
